Pyruvate metabolism in Escherichia coli NA114
Subsystem of iECNA114_1301, a genome-scale metabolic model of Escherichia coli NA114. It holds 12 reactions and 29 genes.
The model file names no subsystems; reactions are grouped by the subsystem or pathway that their identifiers have in BiGG, VMH, KEGG or MetaCyc, so a group may be only a fragment of its pathway.

reaction | equation | compartment | EC | gene rule | PMID
ACKr: Acetate kinase | Acetate + ATP ⇌ Acetyl phosphate + ADP | cytosol | 2.7.2.15, 2.7.2.1 | tdcD [ECNA114_4344] or ackA [ECNA114_2387] or ECNA114_1896 | -
PTAr: Phosphotransacetylase | Acetyl-CoA + Phosphate ⇌ Acetyl phosphate + CoA | cytosol | 2.3.1.8 | pta [ECNA114_2388] or eutD [ECNA114_2524] | -
ACS: Acetyl-CoA synthetase | Acetate + ATP + CoA → Acetyl-CoA + AMP + Diphosphate | cytosol | 6.2.1.1 | acs [ECNA114_4245] | -
ACALD: Acetaldehyde dehydrogenase (acetylating) | Acetaldehyde + CoA + NAD+ ⇌ Acetyl-CoA + H+ + NADH | cytosol | 1.2.1.10 | mhpF [ECNA114_0334] or adhE [ECNA114_1411] | -
POR5: Pyruvate synthase | CoA + 2 Flavodoxin semi oxidized + Pyruvate ⇌ Acetyl-CoA + CO2 + 2 Flavodoxin reduced + H+ | cytosol | - | (fldA [ECNA114_0623] and ECNA114_1540) or (fldB [ECNA114_2937] and ECNA114_1540) | -
ALCD2x: Alcohol dehydrogenase (ethanol) | Ethanol + NAD+ ⇌ Acetaldehyde + H+ + NADH | cytosol | 1.1.1.71, 1.1.1.1 | adhP [ECNA114_3652] or adhE [ECNA114_1411] or adhC [ECNA114_0339] | -
LDH_D: D-lactate dehydrogenase | D-Lactate + NAD+ ⇌ H+ + NADH + Pyruvate | cytosol | 1.1.1.28 | dld [ECNA114_2224] or ldhA [ECNA114_1544] | -
PFL: Pyruvate formate lyase | CoA + Pyruvate → Acetyl-CoA + Formate | cytosol | 2.3.1.54 | (pflA [ECNA114_0934] and tdcE [ECNA114_4345]) or (pflA [ECNA114_0934] and tdcE [ECNA114_4345]) or (pflD [ECNA114_4091] and pflC [ECNA114_4092]) or ((pflA [ECNA114_0934] and tdcE [ECNA114_4345]) and yfiD [ECNA114_2652]) | -
FHL: Formate-hydrogen lyase | Formate + H+ → CO2 + Hydrogen | cytosol | - | fdhF2 [ECNA114_42601] and (hycG [ECNA114_2753] and hycF [ECNA114_2754] and hycE [ECNA114_2755] and hycD [ECNA114_2756] and hycC [ECNA114_2757] and hycB [ECNA114_2758]) | - Closed in the default model.
PFOR: Pyruvate flavodoxin oxidoreductase | CoA + Flavodoxin (oxidized) - obsolete + H+ + Pyruvate → Acetyl-CoA + CO2 + Flavodoxin (reduced) - obsolete | cytosol | 1.2.7.-, 1.2.7.1 | (fldA [ECNA114_0623] and ECNA114_1540) or (fldB [ECNA114_2937] and ECNA114_1540) | -
DMALRED: (S)-Malate:(acceptor) oxidoreductase | FAD + L-Malate → FADH2 + Oxaloacetate | cytosol | 1.1.5.4 | yojH [ECNA114_2303] | -
OAADC: Oxaloacetate decarboxylase | H+ + Oxaloacetate → CO2 + Pyruvate | cytosol | 4.1.1.3, 1.1.1.38, 1.1.1.40 | ECNA114_1897 | -